Local and systemic complement activation in preeclampsia and healthy pregnancy and complement-modulating medications
Review of the immune mechanisms of preeclampsia and the potential of immune modulating therapy. Ai-ris Y. COLLIER, et al. Hum Immunol. ;82(5):362-370. PMC8062309, F1

The complement cascade is initiated through the classical, lectin, and alternative pathways. Complement activation results in inflammation primarily mediated through anaphylatoxins C3a and C5a, pathogen opsonization for phagocytosis via C3b, and cell lysis through the terminal membrane attack complex formation. Endogenous soluble regulators of complement activation (CFH, CFI, CFHR1) and membrane-bound regulators (MCP, DAF, and CD59) work through inhibition of the complement pathway at different steps. Various pharmacologic agents also target the complement activation at different steps. Schematic for the level of complement component activation is represented for healthy pregnancy (upper two squares) and in preeclampsia (PE, lower two squares) and separated by local decidua complement activation (left squares) and peripheral complement activation (right squares). Complement component levels are increased (red), decreased (blue), or unchanged (purple) depending on the disease state and location in pregnancy. Created with BioRender.com

Automatic matches of the figure's words to Homo sapiens gene names (unchecked): C3, C1R, C1S, C2, CD46, CFH, CFI, CD55, C5, CFHR1, CD59
